TEKT3 (tektin 3)
Signalling relations curated in SPIKE. Organism: Homo sapiens.

Interacts with: NUDT21 (IP) [PMID 16713569]